# BTD, biotinidase (Homo sapiens)

Lipid-related gene in the LIPID MAPS Proteome Database (LMP002863). Gene ID 686. UniProt P43251.

Synonyms: -
Map Location: 3p25
EC Number: 3.5.1.12
Summary: The protein encoded by this gene functions to recycle protein-bound biotin by cleaving biocytin (biotin-epsilon-lysine), a normal product of carboxylase degradation, resulting in regeneration of free biotin. The encoded protein has also been shown to have biotinyl transferase activity. Mutations in this gene are associated with biotinidase deficiency. Multiple transcript variants encoding different isoforms have been described. [provided by RefSeq, Aug 2013]
Catalytic Activity: Biotin amide + H(2)O = biotin + NH(3).
Disease: Biotinidase deficiency (BTD deficiency) [MIM
Function: Catalytic release of biotin from biocytin, the product of biotin-dependent carboxylases degradation.
Similarity: Belongs to the carbon-nitrogen hydrolase superfamily. BTD/VNN family.
Similarity: Contains 1 CN hydrolase domain. {ECO
Subcellular Location: Secreted, extracellular space.
KEGG pathways: Biotin metabolism; Vitamin digestion and absorption
Reactome pathways: Biotin transport and metabolism
GO function: biotin carboxylase activity (TAS); biotinidase activity (IEA)
GO process: biotin metabolic process (TAS); central nervous system development (TAS); epidermis development (TAS); small molecule metabolic process (TAS); vitamin metabolic process (TAS); water-soluble vitamin metabolic process (TAS)
GO component: apical part of cell (IEA); extracellular region (TAS); extracellular space (IDA); extracellular vesicular exosome (IDA); mitochondrial matrix (TAS); nucleolus (IEA); perikaryon (IEA)
Domains: Biotinidase, eukaryotic; Carbon-nitrogen hydrolase